Type: protein
Organism: Homo sapiens

Curated causal relations that act on it:
- GNAL (Guanine nucleotide-binding protein G(olf) subunit alpha) up-regulates the activity of [this protein] by binding.
  Evidence (PMID 21303898; Homo sapiens, dopaminergic neuron): D1-class dopamine receptors (D1 and D5) activate the G s/olf family of G proteins to stimulate cAMP produc tion by AC and are found exclusively postsynaptically on dopamine-receptive cells, such as GABA-ergic medium spiny neurons (MSNs) in the striatum.
- GNAS (Guanine nucleotide-binding protein G(s) subunit alpha isoforms short) up-regulates the activity of [this protein] by binding.
  Evidence (PMID 17652154; Homo sapiens): Because adenylyl cyclases are directly activated by G(s)alpha and the carboxyl termini of the various Galpha proteins determine their receptor coupling specificity, we proposed a set of chimeric G(s)alpha where the COOH-terminal five amino acids are replaced by those of other Galpha proteins and used these to dissect the potential Galpha linked to a given GPCR
- GNAI1 (Guanine nucleotide-binding protein G(i) subunit alpha-1) down-regulates the activity of [this protein] by binding.
  Evidence (PMID 19703466; Homo sapiens): GTP-bound, active WT Gαi1 acts to inhibit AC, resulting in a decreased concentration of intracellular cAMP.
  Evidence (PMID 15922020; Homo sapiens): Activation of receptors coupled to inhibitory G proteins (Galpha i/o) has opposing consequences for cyclic AMP accumulation and the activity of cyclic AMP-dependent protein kinase, depending on the duration of stimulation. Acute activation inhibits the activity of adenylate cyclase, thereby attenuating cyclic AMP accumulation; in contrast, persistent activation of Galpha i/o-coupled receptors produces a paradoxical enhancement of adenylate cyclase activity, thus increasing cyclic AMP accumulation when the action of the inhibitory receptor is terminated.
- GNAI2 (Guanine nucleotide-binding protein G(i) subunit alpha-2) down-regulates the activity of [this protein] by binding.
  Evidence (PMID 19703466; Homo sapiens): Adenylate cyclase is regulated by stimulatory hormones through Gs(alpha s beta gamma) and inhibitory hormones through Gi(alpha i beta gamma)
- GNAI2 (Guanine nucleotide-binding protein G(i) subunit alpha-2) down-regulates [this protein] by binding.
  Evidence (PMID 8327893; Homo sapiens): Concentration-dependent inhibition of adenylyl cyclases by purified Gi alpha subunits is described. Activated Gi alpha but not G(o) alpha was effective, and myristoylation of Gi alpha was required
- GNAI3 (Guanine nucleotide-binding protein G(i) subunit alpha-3) down-regulates the activity of [this protein] by binding.
  Evidence (PMID 19703466; Homo sapiens): Adenylate cyclase is regulated by stimulatory hormones through Gs(alpha s beta gamma) and inhibitory hormones through Gi(alpha i beta gamma)
- GNAI3 (Guanine nucleotide-binding protein G(i) subunit alpha-3) down-regulates [this protein] by binding.
  Evidence (PMID 8327893; Homo sapiens): Concentration-dependent inhibition of adenylyl cyclases by purified Gi alpha subunits is described. Activated Gi alpha but not G(o) alpha was effective, and myristoylation of Gi alpha was required
- GNAZ (Guanine nucleotide-binding protein G(z) subunit alpha) down-regulates the activity of [this protein] by binding.
  Evidence (PMID 7829508; Spodoptera frugiperda, SF-9 cell): Activated a z inhibits the activity of type I and type V adenylyl cyclases.
- GNB5 (Guanine nucleotide-binding protein subunit beta-5) down-regulates the activity of [this protein] by binding.
  Evidence (PMID 21303898; Homo sapiens, dopaminergic neuron): The D2-class dopamine receptors (D2, D3, and D4) couple to the Gi/o family of G proteins and thus induce inhibition of AC

Regulated entity: ADCY1
Identifier: Q08828
Protein name: Adenylate cyclase type 1